MNXR109710: R05602

Reaction: 4 H(+) (MNXM1) + 6-hydroxycyclohex-1-ene-1-carbonyl-CoA (MNXM733397) + H2O (WATER) = 2,6-dihydroxycyclohexane-1-carbonyl-CoA (MNXM739333)
Mass and charge balanced.
EC numbers: 4.2.1.-

The same reaction in each source database:
- KEGG R05602: 6-Hydroxycyclohex-1-ene-1-carbonyl-CoA + H2O <=> 2,6-Dihydroxycyclohexane-1-carbonyl-CoA
- ModelSEED rxn03881 (R05602): H2O + 6-Hydroxycyclohex-1-enecarbonyl-CoA = 2,6-Dihydroxycyclohexane-1-carboxyl-CoA
